Possible Homo sapiens genes, matched automatically to the figure's text: KEAP1, HMOX1, RELA, IRF3, NQO1, GSTA1, NFKB1, JAK1, TYK2, IRF9

Caption: Schematic representation of PRRSV nsp5 protein interaction that accelerates the ubiquitination and degradation of Nrf2, thereby antagonizing its antiviral activity. PRRSV nsp5 aggravates host oxidative stress by inhibiting the activation of the p62/Keap1/Nrf2/HO-1 signaling pathway. The activation of Nrf2 induces the IFN-I signaling pathway and ISG expressions, which are crucial for inhibiting PRRSV proliferation
Paper: Porcine reproductive and respiratory syndrome virus nsp5 inhibits the activation of the Nrf2/HO-1 pathway by targeting p62 to antagonize its antiviral activity. Fang Wang, et al. J Virol. 2025 Apr;99(4). PMC11998497, F9
Pathway figure: PRRSV nsp5 protein interaction that accelerates the ubiquitination and degradation of Nrf2, thereby antagonizing its antiviral activity
